NSC73306
Sus scrofa, Comparative Toxicogenomics Database, MeSH C511311

Interactions in context:
- ABCB1 protein results in increased susceptibility to NSC73306 (PMID 24800945)
- Cisplatin inhibits the reaction [ABCB1 protein results in increased susceptibility to NSC73306] (PMID 24800945)

Effects on cell and tissue processes:
- ABCB1 protein promotes the reaction [NSC73306 results in increased positive regulation of cell death], in Kidney, Epithelial Cells, Cell Line (PMID 24800945)
- Cisplatin inhibits the reaction [ABCB1 protein promotes the reaction [NSC73306 results in increased positive regulation of cell death]], in Kidney, Epithelial Cells, Cell Line (PMID 24800945)
- NSC73306 results in increased positive regulation of cell death, in Kidney, Epithelial Cells, Cell Line (PMID 24800945)
